MNXR135051: Acid:CoA ligase (GDP-forming)

Reaction: GDP + Acyl-CoA + phosphate = GTP + Acid + CoA
Not balanced or not checked.
EC numbers: 6.2.1.10 (acid--CoA ligase (GDP-forming))

The same reaction in each source database:
- ModelSEED rxn05834 (Acid:CoA ligase (GDP-forming); R00394): CoA + GTP + Acid = Phosphate + GDP + Acyl-CoA
